ZSCAN9 (zinc finger protein 193)
Signalling relations curated in SPIKE. Organism: Homo sapiens.

Interacts with: ZNF446 (Y2H) [PMID 17145710]